A lipid-related gene of Mus musculus (LIPID MAPS Proteome Database).

EC Number: 3.1.2.2
Catalytic Activity: Palmitoyl-CoA + H(2)O = CoA + palmitate.
Function: Acyl-CoA thioesterases are a group of enzymes that catalyze the hydrolysis of acyl-CoAs to the free fatty acid and coenzyme A (CoASH), providing the potential to regulate intracellular levels of acyl-CoAs, free fatty acids and CoASH. Seems to be involved in intraperoxisomal regulation of acyl-CoA levels, but not CoASH levels. Mainly active on medium-chain acyl- CoAs. May have a function in termination of beta-oxidation of fatty acids. {ECO:0000269 PubMed:15007068}.
Induction: In the liver and kidney, by peroxisome proliferator, via the peroxisome proliferator-activated receptors (PPARs) and by fasting.
Similarity: Belongs to the C/M/P thioester hydrolase family. {ECO:0000305}.
Subcellular Location: Peroxisome.
Tissue Specificity: Highly expressed in spleen, brain, testis and proximal and distal intestine; expressed at low level in the liver. {ECO:0000269 PubMed:15007068}.
KEGG pathways: Biosynthesis of unsaturated fatty acids; Fatty acid elongation; Metabolic pathways
BioCyc pathways: acyl-CoA hydrolysis
GO function: acyl-CoA hydrolase activity (IDA); carboxylic ester hydrolase activity (IEA); palmitoyl-CoA hydrolase activity (IEA)
GO process: acyl-CoA metabolic process (IDA); long-chain fatty acid metabolic process (IDA); saturated monocarboxylic acid metabolic process (IDA); unsaturated monocarboxylic acid metabolic process (IDA); very long-chain fatty acid metabolic process (IDA)
GO component: cytosol (IDA); peroxisome (TAS)
Domains: Acyl-CoA thioester hydrolase/bile acid-CoA amino acid N-acetyltransferase; Acyl-CoA thioesterase, long chain; Alpha/Beta hydrolase fold; BAAT/Acyl-CoA thioester hydrolase C-terminal

The entry described above is Acot5, acyl-CoA thioesterase 5 (Mus musculus).